Uso1 (MGI:MGI:1929095)
GO-CAM causal activity model. Organism: Mus musculus.

Annotated activities:
- Uso1 acts causally upstream of or within Golgi organization (occurs in multi fate stem cell) [PMID 23185636]
- Uso1 acts causally upstream of or within secretory granule localization [PMID 15800058]
- Uso1 acts causally upstream of or within regulation of cellular response to insulin stimulus [PMID 15800058]
- Uso1 acts causally upstream of or within small GTPase-mediated signal transduction [PMID 15800058]
- Uso1 has protein binding; input Lnpep [PMID 15800058]
- Uso1 has protein binding; input Rabl2; occurs in testis [PMID 23055941]
Other statements:
- Uso1 (located in cytosol) [PMID 15800058]
- Uso1 (located in perinuclear region of cytoplasm) [PMID 15800058]